Biotin biosynthesis in Colwellia psychrerythraea (strain 34H / ATCC BAA-681) (Vibrio psychroerythus)

Class: Cofactor biosynthesis

Sub-pathway: biotin from 7,8-diaminononanoate
Step 2 of 2: Biotin synthase, gene bioB (CPS_2594), UniProt Q481G0, EC 2.8.1.6
  (4R,5S)-dethiobiotin + (sulfur carrier)-SH + 2 reduced [2Fe-2S]-[ferredoxin] + 2 S-adenosyl-L-methionine = (sulfur carrier)-H + biotin + 2 5'-deoxyadenosine + 2 L-methionine + 2 oxidized [2Fe-2S]-[ferredoxin] [RHEA:22060]
  Cofactors: [4Fe-4S] cluster, [2Fe-2S] cluster
  Evidence for the pathway: by sequence model
